MNXR206726: reaction in the MetaNetX namespace

Reaction: 4 (5Z,8Z,11Z,14Z)-eicosatetraenoate (MNXM1107770) + 5 O2 (MNXM735438) = 4 8-peroxy-5Z,9E,11Z,14Z-eicosatetraenoate (MNXM1560413) + 2 H2O (WATER)
Not balanced or not checked.

The same reaction in each source database:
- VMH RE3455C: 5 O2 + 4 arachidonate => 2 Water + 4 8-peroxy-5Z,9E,11Z,14Z-eicosatetraenoate
